RSM28 (SGD:S000002902)
Organism: Saccharomyces cerevisiae S288C
Type: Gene Ontology causal activity model

Annotated activities:
- RSM28 acts in mitochondrial translational initiation [genetic interaction: PMID 17194786]
- RSM28 has structural constituent of ribosome [direct assay: PMID 15701796]
Other statements:
- RSM28 (located in mitochondrion) [high throughput direct assay: PMID 24769239]
- RSM28 (part of mitochondrial small ribosomal subunit) [direct assay: PMID 15701796]